Regulon: HU regulon
Species: Escherichia coli K-12 MG1655
Database: RegulonDB 14.5
Description: The HU protein is a small DNA-binding protein that is considered a global regulatory protein and shares properties with histones, which play an important role in nucleoid organization and regulation . The HU protein has been shown to be involved in DNA replication and the formation of transcription foci and it modulates the binding of IHF to oriC and stabilizes the DnaA oligomer bound to oriC. As another example, HU is required for the expression of σS factors Recently, Oberto et al.
Encoded by: hupA, hupB
Also called: HU; HUαβ
Active forms: HU
Regulator type: transcription factor
Targets: 8 genes (1 activated, 7 repressed, 0 both)
Site symmetry: inverted-repeat
Sequences: binding site in capitals, flanks in lower case

Regulated transcription units and genes:
- micF (promoter micFp2, sigma38): micF, small regulatory RNA MicF
    activator; weak evidence (gene expression analysis). PMID 9192630
- galETK (promoter galEp, sigma38): galE, UDP-glucose 4-epimerase; galT, galactose-1-phosphate uridylyltransferase; galK, galactokinase
    repressor, site ttgttatgctATGGTTATTTCATACCATAAGCCTAATGGAGCGAattatgagag at 6.5 from the transcription start; strong evidence (binding of purified proteins; gene expression analysis). PMID 10982882, 14500788, 9016640, 9218807, 10027963, 11323719, 15289461
- galE (promoter galEp1, sigma70): galE, UDP-glucose 4-epimerase
    repressor, site ttgttatgctATGGTTATTTCATACCATAAGCCTAATGGAGCGAattatgagag at 6.5 from the transcription start; strong evidence (binding of purified proteins; gene expression analysis). PMID 10982882, 14500788, 9016640, 9218807, 10027963, 11323719, 15289461
- galE (promoter galEp2, sigma70): galE, UDP-glucose 4-epimerase
    repressor, site catctttgttATGCTATGGTTATTTCATACCATAAGCCTAATGGagcgaattat at 6.5 from the transcription start; strong evidence (binding of purified proteins; gene expression analysis). PMID 10982882, 14500788, 9016640, 9218807, 11323719, 15289461
- micF (promoter micFp1, sigma70): micF, small regulatory RNA MicF
    activator; weak evidence (gene expression analysis). PMID 9192630
- tyrP (promoter tyrPp1, sigma70): tyrP, tyrosine:H+ symporter
    repressor; weak evidence (gene expression analysis). PMID 8892849
- mtr (promoter mtrp2, sigma70): mtr, tryptophan:H+ symporter Mtr
    repressor; weak evidence (gene expression analysis). PMID 8892849
- seqA-pgm (promoter seqAp): seqA, negative modulator of initiation of replication; pgm, phosphoglucomutase
    repressor; weak evidence (gene expression analysis). PMID 11254141
